An enzyme class
Reactions measured:
- alpha,alpha-Trehalose + Alkylphosphonate <-> Trehalose 6-phosphate
- ADP + Nicotinate D-ribonucleotide <-> ATP + Nicotinate D-ribonucleoside
- ADP + myo-Inositol hexakisphosphate <-> ATP + 1D-myo-Inositol 1,3,4,5,6-pentakisphosphate
- Phenol + Alkylphosphonate <-> Phenolic phosphate + Alkane
- Protein N-phosphohistidine + D-Sorbitol <-> Protein histidine + D-Sorbitol 6-phosphate
- ATP + Stavudine <-> ADP + 2',3'-Didehydro-3'-deoxythymidine 5'-phosphate
- Acetyl-CoA + Amikacin <-> Coenzyme A + N6'-Acetylamikacin
- ATP + Tobramycin <-> ADP + Tobramycin phosphate
- ATP + Dibekacin <-> ADP + Dibekacin phosphate
- ATP + Amikacin <-> ADP + Amikacin phosphate
- ATP + Gentamicin C <-> ADP + Gentamicin C phosphate
- ATP + Isepamicin <-> ADP + Isepamicin phosphate
- ATP + Netilmicin <-> ADP + Netilmicin phosphate
- ATP + Sisomicin <-> ADP + Sisomicin phosphate
- ATP + Neomycin B <-> ADP + Neomycin B phosphate
- ATP + Lividomycin A <-> ADP + Lividomycin A phosphate
- ATP + Butirosin A <-> ADP + Butirosin A phosphate
- ATP + Neamine <-> ADP + Neamine phosphate
- ATP + Kanamycin A <-> ADP + Kanamycin A phosphate
- ATP + Kanamycin B <-> ADP + Kanamycin B phosphate
- ATP + Paromomycin <-> ADP + Paromomycin phosphate
- ATP + Gentamicin B <-> ADP + Gentamicin B phosphate
- ATP + Ribostamycin sulfate <-> ADP + Ribostamycin phosphate
- Acetyl-CoA + Butirosin <-> Coenzyme A + N6'-Acetylbutirosin
- GTP + Kanamycin A <-> GDP + Kanamycin A phosphate
- ATP + D-Glycerate <-> 2-Phospho-D-glycerate + ADP
- dCTP + sn-1,2-Dioleoylglycerol <-> dCDP + Dioleoyl phosphatidic acid
- CTP + sn-1,2-Dioleoylglycerol <-> CDP + Dioleoyl phosphatidic acid
- ATP + N-Acetyl-D-galactosamine <-> ADP + N-Acetyl-D-galactosamine 6-phosphate
- ATP + Fructosevaline <-> ADP + Fructosevaline 6-phosphate
- ATP + Fructoseglycine <-> ADP + Fructoseglycine 6-phosphate
- ATP + Fructoseglycylglycine <-> ADP + Fructoseglycylglycine 6-phosphate
- ATP + 1-Deoxy-1-morpholinofructose <-> ADP + 1-Deoxy-1-morpholinofructose 6-phosphate
- ATP + Fructosealanine <-> ADP + Fructosealanine 6-phosphate
- ATP + Fructoseleucine <-> ADP + Fructoseleucine 6-phosphate
- ATP + Fructoseisoleucine <-> ADP + Fructoseisoleucine 6-phosphate
- ATP + Fructosephenylalanine <-> ADP + Fructosephenylalanine 6-phosphate
- ATP + Fructosemethionine <-> ADP + Fructosemethionine 6-phosphate
- ATP + Fructosearginine <-> ADP + Fructosearginine 6-phosphate
- ATP + H2O <-> ADP + Phosphate
- Trinitrophenyl-ATP + YFH7 <-> Enzyme-ligand complex
- CDPcholine + Rab1b-GDP <-> CMP + O-Phosphocholine-Rab1b-GDP
- CDPcholine + Rab1b-GppNHp <-> CMP + O-Phosphocholine-Rab1b-GppNHp
- CDPcholine + Rab35-GDP <-> CMP + O-Phosphocholine-Rab35-GDP

EC 2.7.1, Phosphotransferases with an alcohol group as acceptor (SABIO-RK enzyme)
Class: Transferases > Transferring phosphorous-containing groups > Phosphotransferases with an alcohol group as acceptor